# T-box(Ile) regulon

Organism: Corynebacterium glutamicum ATCC 13032
Source: RegPrecise 3
Regulator type: RNA regulatory element
Size: 1 genes in 1 operons
Method: comparative genomics reconstruction; positions are relative to the first gene's start codon

Regulated operons:
Operon ileS
  Element: GGCGGAGGTTATGAT... at -236 (score 36.2)
  ileS (cg2359): Isoleucyl-tRNA synthetase (EC 6.1.1.5)

Biological process: Amino acid metabolism
Effector: Ile-tRNA
Regulator family: RF00230
Regulog: T-box(Ile) - Corynebacteriaceae
